The role of cis-zeatin-type cytokinins in plant growth regulation and mediating responses to environmental interactions
The role of cis-zeatin-type cytokinins in plant growth regulation and mediating responses to environmental interactions. Martin Schäfer, et al. J Exp Bot. ;66(16):4873-4884. PMC5147713, F1

tRNA-isopentenyltransferases (tRNA-IPTs) catalyze the prenylation of adenine (A) 37 on specific (UNN-)tRNAs leading to the formation of isopentenyl adenine (IP)-containing tRNA. In A. thaliana, the isopentenyl group is derived from the mevalonate (MVA) pathway in the cytosol; but predicted localization of enzymes in other plants suggest the use of isoprene moieties derived from the methylerythritol phosphate (MEP) pathway (broken arrow). The MEP pathway also contributes to IP and trans-zeatin (tZ) biosynthesis. Once isoprenylated tRNA is synthesized, it can be further modified and the CKs can be released by unknown enzymes (“?” in a black box; e.g. tRNA degrading enzymes). Hydroxylation of the prenyl side chain is suggested to occur on the IP-containing tRNA (i6A37-tRNA), leading to the formation of cZ-containing tRNA (c-io6A37-tRNA). Inactivation and catabolism of cZ is mediated by cZ-O-glucosyltransferases (cZOGT), cZ-N-glucosyltransferases (cZNGT), and cytokinin oxidase/dehydrogenase (CKX). Glucosylated forms of cZ-type CKs: cZOG (cZ-O-glucoside), cZROG (cZ-riboside-O-glucoside) and cZ7G/cZ9G (cZ-N9/N7-glucosides). Multiple arrows indicate multiple biochemical steps; dotted-lines show unexplored metabolic flow. DMAPP (dimethylallyl-diphosphate), IPR (IP-riboside), cZR (cZ-riboside), A (adenine).
